Carbon disulfide (cpd20293) in ModelSEED biochemistry

formula CS2, charge 0, mass 76.0; SMILES S=C=S; InChIKey QGJOPFRUJISHPQ-UHFFFAOYSA-N

Synonyms: CS2; carbon disulphide; disulfidocarbon

KEGG C19033; MetaCyc CPD-844; ChEBI 23012

Formed in:
- H+ + H2S + Carbonyl sulfide => H2O + Carbon disulfide (rxn23777, EC 4.4.1.27)
- H2S + carbon chlorosulfide => H+ + 2 Cl- + Carbon disulfide (rxn24895)
Consumed in:
- NADH + O2 + 2 H+ + Carbon disulfide => H2O + NAD + H2S + Carbonyl sulfide (rxn24741)
- 2 H2O + Carbon disulfide => CO2 + 2 H+ + 2 H2S (rxn40309, EC 3.13.1.5)
- O2 + Carbon disulfide + Reduced flavin <=> H2O + H+ + Flavin + sulfinylidenemethanethione (rxn45334)
- 2 NADH + O2 + H+ + Carbon disulfide => H2O + 2 NAD + H2S + Carbonyl sulfide (rxn47309)